ANXA1: innate immunity interactions
Curated in InnateDB. Organism: Homo sapiens.

ANXA1 interacts with MEIS2 (physical association). two hybrid, PMID 25416956
Complex of 3 interactors (physical association). anti bait coimmunoprecipitation, endothelial cell, umbilical vein, PMID 17873281
IKBKG interacts with ANXA1 (physical association). coimmunoprecipitation, epithelial cell, breast adenocarcinoma cell line, PMID 21383699; affinity chromatography technology, PMID 21383699
RELA interacts with ANXA1 (physical association). coimmunoprecipitation, epithelial cell, breast adenocarcinoma cell line, PMID 21383699; affinity chromatography technology, PMID 21383699
RIPK1 interacts with ANXA1 (physical association). coimmunoprecipitation, epithelial cell, breast adenocarcinoma cell line, PMID 21383699; affinity chromatography technology, PMID 21383699
ZSCAN20 interacts with ANXA1 (physical association). anti tag coimmunoprecipitation, epithelial cell, embryonic kidney cell line, PMID 26186194